# Etanidazole (USAN/INN)
KEGG drug D04075
Also called: Radinyl (TN)

Properties:
Formula: C7H10N4O4
Exact mass: 214.0702
Mol weight: 214.18

Efficacy:
Antineoplastic, Radiosensitizer

Comment:
hypoxic cell radiosensitizer

Cross-references:
CAS: 22668-01-5
PubChem: 47206031
ChEBI: 75473
LigandBox: D04075
J-GLOBAL: J23.572E
